S-adenosyl-L-methionine biosynthesis in Methanothermobacter thermautotrophicus (strain ATCC 29096 / DSM 1053 / JCM 10044 / NBRC 100330 / Delta H) (Methanobacterium thermoautotrophicum)

Class: Amino-acid biosynthesis

Member: S-inosyl-L-homocysteine hydrolase, gene MTH_1636, UniProt O27673, EC 3.13.1.9
  S-inosyl-L-homocysteine + H2O => L-homocysteine + inosine [RHEA:59828]
  Cofactors: NAD(+)
  Location: Cytoplasm
  Function: Catalyzes the hydrolysis of S-inosyl-L-homocysteine (SIH) to L-homocysteine (Hcy) and inosine. Likely functions in a S-adenosyl-L-methionine (SAM) recycling pathway from S-adenosyl-L-homocysteine (SAH) produced from SAM-dependent methylation reactions. Can also catalyze the reverse reaction in vitro, i.e. the synthesis of SIH from Hcy and inosine.
  Evidence for the pathway: by sequence model
Member: 5'-deoxyadenosine deaminase, gene dadD (MTH_1505), UniProt O27549, EC 3.5.4.41, 3.5.4.31, 3.5.4.4, 3.5.4.28
  5'-deoxyadenosine + H2O + H(+) => 5'-deoxyinosine + NH4(+) [RHEA:42892]
  S-adenosyl-L-homocysteine + H2O + H(+) => S-inosyl-L-homocysteine + NH4(+) [RHEA:20716]
  S-methyl-5'-thioadenosine + H2O + H(+) => S-methyl-5'-thioinosine + NH4(+) [RHEA:25025]
  adenosine + H2O + H(+) => inosine + NH4(+) [RHEA:24408]
  Cofactors: Zn(2+)
  Evidence for the pathway: by sequence model

Sub-pathway: S-adenosyl-L-methionine from L-methionine
Step 1 of 1: S-adenosylmethionine synthase, gene mat (MTH_1376), UniProt O27429, EC 2.5.1.6
  L-methionine + ATP + H2O = S-adenosyl-L-methionine + phosphate + diphosphate [RHEA:21080]
  Cofactors: Mg(2+)
